Pathway figure: Schematics of the inside-out signaling of integrin activation
Paper: Leukocyte arrest: Biomechanics and molecular mechanisms of β2 integrin activation. Zhichao Fan, et al. Biorheology. ;52(5-6):353-377. PMC4869873, Fig. 4
Possible Homo sapiens genes, matched automatically to the figure's text: FGR, JAK3, JAK2, SYK, VAV1, BTK, RHOA, RAC2, PLCB3, PLCB2, PLD1, PIP5K1C, GSK3A, MST1

Caption: Schematics of the inside-out signaling of integrin activation. The integrin activation through inside-out signaling can be divided into PSGL-1 signaling (green) and chemokine receptor (GPCR) signaling (blue). Molecules involved in both two signaling pathway are shown in both colors. The signaling source of kindlin-3 (black) is unknown.
